Cytosol;Plasma membrane;Vesicles
Organism: Homo sapiens
Source: HPA subcellular, main location

Members (3):
1. CREB3, GAD1, PCDHGB2